MNXR143292: Phospholipase D (yeast specific)

Reaction: Phosphatidylcholine (yeast specific) + 100 H2O = Phosphatidate (yeast specific) + 100 choline
Not balanced or not checked.
Compounds:
- Phosphatidylcholine (yeast specific) (MNXM12651; biggM:pc_SC)
- H2O (WATER; mnx:WATER), H2O, charge 0, SMILES [H]O[H]
- Phosphatidate (yeast specific) (MNXM2554; biggM:pa_SC)
- choline (MNXM90; chebi:15354), C5H14NO, charge 1, SMILES C[N+](C)(C)CCO

The same reaction in each source database:
- BiGG PLD_SC (Phospholipase D (yeast specific)): Choline C5H14NO + H+ + 0.01 Phosphatidate  yeast specific C3540H6544O800P100 = H2O H2O + 0.01 Phosphatidylcholine  yeast specific C4040H7844N100O800P100
